Organism: Pseudomonas aeruginosa PAO1
Location: Cytoplasmic Membrane
General function: oxidation-reduction process
Specific function: flavin adenine dinucleotide binding, oxidoreductase activity

Reactions
a D-amino acid + oxygen + H2O => ammonium + hydrogen peroxide + a 2-oxo carboxylate

Gene Ontology
Function: flavin adenine dinucleotide binding; oxidoreductase activity
Process: oxidation-reduction process

Protein: probable D-amino acid oxidase (PA4548); also called yfiT; dadA*